Curated chemical-gene interactions, Comparative Toxicogenomics Database
Organism: Homo sapiens

The compound results in increased activity of protein:
- PPARA, PPARD (PMID 26135921)

Interactions in context:
- the compound inhibits the reaction [IYD protein results in increased metabolism of Monoiodotyrosine] (PMID 33352258)
- the compound binds to and results in increased activity of PPARG protein (PMID 26135921)

Effects on cell and tissue processes:
- the compound results in increased positive regulation of defecation, in Intestines (PMID 10422349)

Compound: Dioctyl Sulfosuccinic Acid (MeSH D004143)
